Reaction: acetyl-CoA + N-(3-aminopropyl)hydroxylamine = N-(3-aminopropyl)-N-hydroxyacetamide + H(+) + CoA
Mass and charge balanced.

The same reaction in each source database:
- MetaCyc: acetyl-CoA + N-(3-aminopropyl)hydroxylamine => N-(3-aminopropyl)-N-hydroxyacetamide + coenzyme A
- ModelSEED: Acetyl-CoA + N4-hydroxy-1-aminopropane = CoA + N4-acetyl-N4-hydroxy-1-aminopropane

Names: RXN-683.c
EC numbers: 2.3.1.M54
Source identifiers: MetaCyc RXN-683, ModelSEED rxn24204
MetaNetX MNXR121878
